Organism: Homo sapiens
Source: CORUM
Cell line: blood serum, pleural fluid
Purification: molecular sieving; electrophoretic mobility shift assay
Reference: PMID 17511605

Subunits (2):
- CP (ceruloplasmin): Ceruloplasmin
- MPO (myeloperoxidase): Myeloperoxidase

Complex: CP-MPO complex
Functions: defense response
